MNXR105013: UDP-N-acetylmuramoyl-L-alanyl-D-glutamyl-meso-2,6-diaminopimelate synthetase

Reaction: UDP-N-acetyl-alpha-D-muramoyl-L-alanyl-gamma-D-glutamyl-meso-2,6-diaminopimelate (MNXM1446) + H(+) (MNXM1) + ADP (MNXM40333) + phosphate (MNXM9) = ATP (MNXM3) + meso-2,6-diaminopimelate (MNXM529) + UDP-N-acetyl-alpha-D-muramoyl-L-alanyl-D-glutamate (MNXM741611)
Mass and charge balanced.
Compounds:
- UDP-N-acetyl-alpha-D-muramoyl-L-alanyl-gamma-D-glutamyl-meso-2,6-diaminopimelate (MNXM1446; chebi:83905), C35H51N7O26P2, charge -4, SMILES CC(=O)N[C@H]1[C@@H](OP(=O)([O-])OP(=O)([O-])OC[C@H]2O[C@@H](N3C=CC(=O)NC3=O)[C@H](O)[C@@H]2O)O[C@H](CO)[C@@H](O)[C@@H]1O[C@H](C)C(=O)N[C@@H](C)C(=O)N[C@H](CCC(=O)N[C@@H](CCC[C@@H]([NH3+])C(=O)[O-])C(=O)[O-])C(=O)[O-]
- H(+) (MNXM1; mnx:PROTON), H, charge 1, SMILES [H+]
- ADP (MNXM40333; chebi:456216), C10H12N5O10P2, charge -3, SMILES NC1=NC=NC2=C1N=CN2[C@@H]1O[C@H](COP(=O)([O-])OP(=O)([O-])[O-])[C@@H](O)[C@H]1O
- phosphate (MNXM9; chebi:43474), HO4P, charge -2, SMILES [H]OP(=O)([O-])[O-]
- ATP (MNXM3; chebi:30616), C10H12N5O13P3, charge -4, SMILES NC1=NC=NC2=C1N=CN2[C@@H]1O[C@H](COP(=O)([O-])OP(=O)([O-])OP(=O)([O-])[O-])[C@@H](O)[C@H]1O
- meso-2,6-diaminopimelate (MNXM529; chebi:57791), C7H14N2O4, charge 0, SMILES [NH3+][C@H](CCC[C@H]([NH3+])C(=O)[O-])C(=O)[O-]
- UDP-N-acetyl-alpha-D-muramoyl-L-alanyl-D-glutamate (MNXM741611; chebi:83900), C28H39N5O23P2, charge -4, SMILES CC(=O)N[C@H]1[C@@H](OP(=O)([O-])OP(=O)([O-])OC[C@H]2O[C@@H](N3C=CC(=O)NC3=O)[C@H](O)[C@@H]2O)O[C@H](CO)[C@@H](O)[C@@H]1O[C@H](C)C(=O)N[C@@H](C)C(=O)N[C@H](CCC(=O)[O-])C(=O)[O-]
EC numbers: 6.3.2.13 (UDP-N-acetylmuramoyl-L-alanyl-D-glutamate--2,6-diaminopimelate ligase)

The same reaction in each source database:
- BiGG UAAGDS (UDP-N-acetylmuramoyl-L-alanyl-D-glutamyl-meso-2,6-diaminopimelate synthetase): ADP C10H12N5O10P2 + H+ + Phosphate + UDP-N-acetylmuramoyl-L-alanyl-D-gamma-glutamyl-meso-2,6-diaminopimelate = Meso-2,6-Diaminoheptanedioate + ATP C10H12N5O13P3 + UDP-N-acetylmuramoyl-L-alanyl-D-glutamate
- KEGG R02788 (UDP-N-acetylmuramoyl-L-alanyl-D-glutamate:(L)-meso-2,6-diaminoheptanedioate gamma-ligase (ADP-forming); UDP-N-acetylmuramoyl-L-alanyl-D-glutamate:meso-2,6-diaminoheptanedioate ligase (ADP-forming)): ATP + UDP-N-acetylmuramoyl-L-alanyl-D-glutamate + meso-2,6-Diaminoheptanedioate <=> ADP + Orthophosphate + UDP-N-acetylmuramoyl-L-alanyl-gamma-D-glutamyl-meso-2,6-diaminopimelate
- MetaCyc UDP-NACMURALGLDAPLIG-RXN: UDP-N-acetyl-alpha-D-muramoyl-L-alanyl-D-glutamate + meso-diaminopimelate + ATP => H+ + UDP-MurNAc-L-Ala-gamma-D-Glu-meso-DAP + phosphate + ADP
- Rhea 23676: UDP-N-acetyl-alpha-D-muramoyl-L-alanyl-D-glutamate + meso-2,6-diaminopimelate + ATP = UDP-N-acetyl-alpha-D-muramoyl-L-alanyl-gamma-D-glutamyl-meso-2,6-diaminopimelate + ADP + phosphate + H(+)
- ModelSEED rxn02011 (UDP-N-acetylmuramoyl-L-alanyl-D-glutamate:(L)-meso-2,6-diaminoheptanedioate gamma-ligase (ADP-forming); MurE synthetase [ambiguous]; R02788; UDP-N-acetylmuramoyl-L-alanyl-D-glutamate-2,6-diaminopimelate ligase; UDP-N-acetylmuramoyl-L-alanyl-D-glutamate:meso-2,6-; UDP-N-acetylmuramoyl-L-alanyl-D-glutamate:meso-2,6-diamino-heptanedioate ligase (ADP-forming); UDP-N-acetylmuramoyl-L-alanyl-D-glutamate:meso-2,6-diaminoheptanedioate gamma-ligase (ADP-forming); UDP-N-acetylmuramoyl-L-alanyl-D-glutamate:meso-2,6-diaminoheptanedioate ligase (ADP-forming); UDP-N-acetylmuramoyl-L-alanyl-D-glutamyl-meso-2,6-diaminopimelate synthetase; UDP-N-acetylmuramoyl-L-alanyl-D-glutamyl-meso-2-6-diaminopimelatesynthetase; UDP-N-acetylmuramoylalanyl-D-glutamate-2,6-diaminopimelate ligase; diaminoheptanedioate ligase (ADP-forming); udp-n-acetylmuramoylalanyl-d-glutamate--2,6-diaminopimelate ligase): ATP + meso-2,6-Diaminopimelate + UDP-N-acetylmuramoyl-L-alanyl-D-glutamate = ADP + Phosphate + H+ + UDP-N-acetylmuramoyl-L-alanyl-D-gamma-glutamyl-meso-2-6-diaminopimelate
- VMH UAAGDS: ATP + meso-2,6-Diaminoheptanedioate + UDP-N-acetylmuramoyl-L-alanyl-D-glutamate => h + ADP + hydrogenphosphate + UDP-N-acetylmuramoyl-L-alanyl-D-gamma-glutamyl-meso-2,6-diaminopimelate
